chloride intracellular channel protein 4
KEGG ortholog K05024
Symbol: CLIC4

## Functional classification
* KEGG Orthology (KO) > Brite Hierarchies > Protein families: signaling and cellular processes > Exosome
* KEGG Orthology (KO) > Brite Hierarchies > Protein families: signaling and cellular processes > Ion channels
* Exosome > Exosomal proteins > Exosomal proteins of haemopoietic cells  (B-cell, T-cell, DC-cell, reticulocyte, and mast cell)
* Exosome > Exosomal proteins > Exosomal proteins of colorectal cancer cells
* Ion channels > Chloride channels > Chloride channel, intracellular (CLIC)

## Genes in model organisms
* Homo sapiens (human): CLIC4
* Mus musculus (house mouse): Clic4
* Rattus norvegicus (rat): Clic4
* Danio rerio (zebrafish): clic4

## Cross-references
* GO: 0005247
* TC: 1.A.12.1.6

## References
* Edwards JC. A novel p64-related Cl- channel: subcellular distribution and nephron segment-specific expression. Am J Physiol 276:F398-408 (1999) doi:10.1152/ajprenal.1999.276.3.F398
